MNXR149567: dTDP-4-dehydro-6-deoxy-alpha-D-glucopyranose:dTDP-3-dehydro-6-deoxy-alpha-D-glucopyranose isomerase

Reaction: dTDP-4-dehydro-6-deoxy-alpha-D-glucose = dTDP-3-dehydro-6-deoxy-alpha-D-glucose
Mass and charge balanced.
Compounds:
- dTDP-4-dehydro-6-deoxy-alpha-D-glucose (MNXM1363974; chebi:57649), C16H22N2O15P2, charge -2, SMILES CC1=CN([C@H]2C[C@H](O)[C@@H](COP(=O)([O-])OP(=O)([O-])O[C@H]3O[C@H](C)C(=O)[C@H](O)[C@H]3O)O2)C(=O)NC1=O
- dTDP-3-dehydro-6-deoxy-alpha-D-glucose (MNXM2225; chebi:63269), C16H22N2O15P2, charge -2, SMILES CC1=CN([C@H]2C[C@H](O)[C@@H](COP(=O)([O-])OP(=O)([O-])O[C@H]3O[C@H](C)[C@@H](O)C(=O)[C@H]3O)O2)C(=O)NC1=O
EC numbers: 5.3.2.4 (TDP-4-oxo-6-deoxy-alpha-D-glucose-3,4-oxoisomerase (dTDP-3-dehydro-6-deoxy-alpha-D-glucopyranose-forming))

The same reaction in each source database:
- KEGG R06424 (dTDP-4-dehydro-6-deoxy-alpha-D-glucopyranose:dTDP-3-dehydro-6-deoxy-alpha-D-glucopyranose isomerase): dTDP-4-oxo-6-deoxy-D-glucose <=> 3,6-Dideoxy-3-oxo-dTDP-D-glucose
- MetaCyc RXN-12840: dTDP-4-dehydro-6-deoxy-alpha-D-glucopyranose => dTDP-3-dehydro-6-deoxy-alpha-D-glucopyranose
- Rhea 31839: dTDP-4-dehydro-6-deoxy-alpha-D-glucose = dTDP-3-dehydro-6-deoxy-alpha-D-glucose
- ModelSEED rxn03806 (dTDP-4-dehydro-6-deoxy-alpha-D-glucopyranose:dTDP-3-dehydro-6-deoxy-alpha-D-glucopyranose isomerase; R06424; TDP-4-keto-6-deoxy-D-glucose-3,4-ketoisomerase (ambiguous); TDP-4-oxo-6-deoxy-alpha-D-glucose-3,4-oxoisomerase (dTDP-3-dehydro-6-deoxy-alpha-D-glucopyranose-forming); Tyl1a; dTDP-4-keto-6-deoxy-D-glucose-3,4-ketoisomerase (ambiguous)): dTDP-4-oxo-6-deoxy-D-glucose = dTDP-3-oxo-6-deoxy-alpha-D-glucose
- ModelSEED rxn04286: dTDP-4-oxo-6-deoxy-D-glucose = dTDP-3-oxo-6-deoxy-D-glucose
